SynGO synapse annotation of Cask
Organism: Rattus norvegicus
Type: Gene Ontology causal activity model
Rationale: Figure 4. Subcellular localization of CASK by immunogold EM in rat brain shows both presynaptic and postsynaptic localization (a separate annotation was made for the latter). CASK seems enriched, but not exclusively located, at membranes. Authors remark that CASK is present in synapses but not synapse specific; "However, CASK is not exclusively localized in synapses; it is also present at nonsynaptic plasma membranes and in intracellular compartments. CASK may therefore be present at a variety of membrane domains in neurons, and its compartmentalization between membrane and cytoplasm may be dynamically regulated.". Experimental description: "For electron microscopy, pentobarbital-anesthetized (60 mg/kg) male Sprague-Dawley rats (250-350 g) were perfused intraaortically with mixed aldehyde fixatives..." (p.140) "CASK (CASK-FYG) antibodies ... were raised in rabbits against the synthetic peptide CFYGDPPEELPDFSED, corresponding to amino acids 320-334 of CASK"
Gene products: Cask

Annotated activities:
1. activity of Cask [electron microscopy, immunodetection assay: PMID 9660869]
   occurs in: presynapse (part of glutamatergic synapse (part of brain)) [PMID 9660869]